beta-D-glucuronoside glucuronosohydrolase
KEGG reaction R10830

## Equation
G00526 + H2O <=> G00711 + D-Glucuronate

## Compounds
  H2O (C00001, H2O)
  D-Glucuronate (C00191, C6H10O7)

## Pathways
  Glycosaminoglycan degradation (map00531)

## Enzymes
  beta-glucuronidase (EC 3.2.1.31)

## Orthologs
  beta-glucuronidase (uidA, GUSB, K01195): human GUSB; E. coli uidA
